L-threonine degradation via propanoate pathway in Staphylococcus aureus (strain MSSA476)

Class: Amino-acid degradation

Sub-pathway: propanoate from L-threonine
Step 1 of 4: L-threonine dehydratase catabolic TdcB, gene tdcB (SAS1381), UniProt Q6G9C4, EC 4.3.1.19
  L-threonine = 2-oxobutanoate + NH4(+) [RHEA:22108]
  Cofactors: pyridoxal 5'-phosphate
  Regulation: Each protein molecule can bind up to four molecules of AMP, which act as an allosteric activator to the enzyme.
